# protocadherin
Organism: Homo sapiens
Source: Almen2009, functional category of intercellular communication
Parent category: cell adhesion

Members (15):
- CDHR1, CDHR2, CDHR4, CDHR5, DCHS1, DCHS2, FAT2, FAT4, PCDH11Y, PCDH17, PCDH18, PCDH19, PCDH7, PCDH8, PCDH9